Curated chemical-gene interactions, Comparative Toxicogenomics Database
Organism: Sus scrofa

Effects on cell and tissue processes:
- [deoxynivalenol affects regulation of metabolic process] which results in decreased abundance of the compound, in Serum (PMID 35307453)

Compound: brassitin (MeSH C524085)
